difructose-dianhydride-III synthase
Rhea reaction RHEA:72411

Enzyme classification: EC 4.2.1.178, difructose-dianhydride-III synthase
Equation: inulobiose = alpha-D-fructofuranose-beta-D-fructofuranose 2',1:2,3'-dianhydride + H2O
Left side:
- inulobiose: CHEBI:16751; formula C12H22O11, charge 0; SMILES OC[C@H]1OC(O)(CO[C@]2(CO)O[C@H](CO)[C@@H](O)[C@@H]2O)[C@@H](O)[C@@H]1O
Right side:
- alpha-D-fructofuranose-beta-D-fructofuranose 2',1:2,3'-dianhydride [α-D-fructofuranose-β-D-fructofuranose 2',1:2,3'-dianhydride]: CHEBI:192285; formula C12H20O10, charge 0; SMILES OC[C@H]1O[C@@]2(CO[C@]3(CO)O[C@H](CO)[C@@H](O)[C@@H]3O2)[C@@H](O)[C@@H]1O
- H2O [water]: CHEBI:15377; formula H2O, charge 0; SMILES O
Reaction SMILES (left to right): OC[C@H]1OC(O)(CO[C@]2(CO)O[C@H](CO)[C@@H](O)[C@@H]2O)[C@@H](O)[C@@H]1O>>OC[C@H]1O[C@@]2(CO[C@]3(CO)O[C@H](CO)[C@@H](O)[C@@H]3O2)[C@@H](O)[C@@H]1O.[H]O[H]
Status: approved, chemically balanced.
Cross-references: MetaCyc RXN-22585; KEGG R12927
Comment: Published in: Neubauer, A., Walter, M., and Buchholz, K. Formation of inulobiose from difructoseanhydride III catalysed by a lysate from Arthrobacter ureafaciens ATCC 21124. Biocatalysis and Biotransformation 18 (2000) 443–455. DOI:10.3109/10242420009015262 Yu, S., Shen, H., Cheng, Y., Zhu, Y., Li, X., and Mu, W. Structural and functional basis of difructose anhydride III hydrolase, which sequentially converts inulin using the same catalytic residue. ACS Catalysis 8 (2018) 10683–10697. DOI:10.1021/acscatal.8b02424

Literature: PMID:1225919, PMID:16233453, PMID:26555784
